MNXR137165: Acetylglutamate kinase

Reaction: N-acetyl-L-gamma-glutamyl-phosphate + ADP = N-acetyl-L-glutamate + ATP
Not balanced or not checked.
Compounds:
- N-acetyl-L-gamma-glutamyl-phosphate (MNXM12356; seedM:cpd16822)
- ADP (MNXM40333; chebi:456216), C10H12N5O10P2, charge -3, SMILES NC1=NC=NC2=C1N=CN2[C@@H]1O[C@H](COP(=O)([O-])OP(=O)([O-])[O-])[C@@H](O)[C@H]1O
- N-acetyl-L-glutamate (MNXM1370620; chebi:44337), C7H9NO5, charge -2, SMILES CC(=O)N[C@@H](CCC(=O)[O-])C(=O)[O-]
- ATP (MNXM3; chebi:30616), C10H12N5O13P3, charge -4, SMILES NC1=NC=NC2=C1N=CN2[C@@H]1O[C@H](COP(=O)([O-])OP(=O)([O-])OP(=O)([O-])[O-])[C@@H](O)[C@H]1O

The same reaction in each source database:
- ModelSEED rxn12856 (Acetylglutamate kinase; ARG5_1): ATP + H+ + N-Acetyl-L-glutamate = ADP + N-acetyl-L-gamma-glutamyl-phosphate
